# Prolactin Receptors
Organism: Homo sapiens
Source: HPMR, subclass

Members (6):
CSF1R, EPOR, IL12RB1, IL23R, IL7R, PRLR